# Glycerol-3-phosphate dehydrogenase [NAD+], cytoplasmic (gene GPD1, UniProt Q5EA88, BMDBP00931) (part 33 of 47)

Organism: Bos taurus

## Pathways
De Novo Triacylglycerol Biosynthesis TG(19:0/i-21:0/16:0) (SMP0109025); De Novo Triacylglycerol Biosynthesis TG(19:0/i-21:0/17:0) (SMP0109026); De Novo Triacylglycerol Biosynthesis TG(19:0/i-21:0/18:0) (SMP0109027); De Novo Triacylglycerol Biosynthesis TG(19:0/i-21:0/8:0) (SMP0109028); De Novo Triacylglycerol Biosynthesis TG(19:0/i-21:0/a-13:0) (SMP0109029); De Novo Triacylglycerol Biosynthesis TG(19:0/i-21:0/a-15:0) (SMP0109030); De Novo Triacylglycerol Biosynthesis TG(19:0/i-21:0/a-17:0) (SMP0109031); De Novo Triacylglycerol Biosynthesis TG(19:0/i-21:0/i-12:0) (SMP0109032); De Novo Triacylglycerol Biosynthesis TG(19:0/i-21:0/i-13:0) (SMP0109033); De Novo Triacylglycerol Biosynthesis TG(19:0/i-21:0/i-14:0) (SMP0109034); De Novo Triacylglycerol Biosynthesis TG(19:0/i-21:0/i-15:0) (SMP0109035); De Novo Triacylglycerol Biosynthesis TG(19:0/i-21:0/i-16:0) (SMP0109036); De Novo Triacylglycerol Biosynthesis TG(19:0/i-21:0/i-17:0) (SMP0109037); De Novo Triacylglycerol Biosynthesis TG(19:0/i-21:0/i-18:0) (SMP0109038); De Novo Triacylglycerol Biosynthesis TG(19:0/i-21:0/i-19:0) (SMP0109039); De Novo Triacylglycerol Biosynthesis TG(19:0/i-21:0/i-21:0) (SMP0109040); De Novo Triacylglycerol Biosynthesis TG(19:0/i-21:0/i-22:0) (SMP0109041); De Novo Triacylglycerol Biosynthesis TG(19:0/i-21:0/i-24:0) (SMP0109042); De Novo Triacylglycerol Biosynthesis TG(19:0/i-22:0/12:0) (SMP0109043); De Novo Triacylglycerol Biosynthesis TG(19:0/i-22:0/13:0) (SMP0109044); De Novo Triacylglycerol Biosynthesis TG(19:0/i-22:0/14:0) (SMP0109045); De Novo Triacylglycerol Biosynthesis TG(19:0/i-22:0/15:0) (SMP0109046); De Novo Triacylglycerol Biosynthesis TG(19:0/i-22:0/16:0) (SMP0109047); De Novo Triacylglycerol Biosynthesis TG(19:0/i-22:0/17:0) (SMP0109048); De Novo Triacylglycerol Biosynthesis TG(19:0/i-22:0/18:0) (SMP0109049); De Novo Triacylglycerol Biosynthesis TG(19:0/i-22:0/8:0) (SMP0109050); De Novo Triacylglycerol Biosynthesis TG(19:0/i-22:0/a-13:0) (SMP0109051); De Novo Triacylglycerol Biosynthesis TG(19:0/i-22:0/a-15:0) (SMP0109052); De Novo Triacylglycerol Biosynthesis TG(19:0/i-22:0/a-17:0) (SMP0109053); De Novo Triacylglycerol Biosynthesis TG(19:0/i-22:0/i-12:0) (SMP0109054); De Novo Triacylglycerol Biosynthesis TG(19:0/i-22:0/i-13:0) (SMP0109055); De Novo Triacylglycerol Biosynthesis TG(19:0/i-22:0/i-14:0) (SMP0109056); De Novo Triacylglycerol Biosynthesis TG(19:0/i-22:0/i-15:0) (SMP0109057); De Novo Triacylglycerol Biosynthesis TG(19:0/i-22:0/i-16:0) (SMP0109058); De Novo Triacylglycerol Biosynthesis TG(19:0/i-22:0/i-17:0) (SMP0109059); De Novo Triacylglycerol Biosynthesis TG(19:0/i-22:0/i-18:0) (SMP0109060); De Novo Triacylglycerol Biosynthesis TG(19:0/i-22:0/i-19:0) (SMP0109061); De Novo Triacylglycerol Biosynthesis TG(19:0/i-22:0/i-22:0) (SMP0109062); De Novo Triacylglycerol Biosynthesis TG(19:0/i-22:0/i-24:0) (SMP0109063); De Novo Triacylglycerol Biosynthesis TG(19:0/i-24:0/12:0) (SMP0109064); De Novo Triacylglycerol Biosynthesis TG(19:0/i-24:0/13:0) (SMP0109065); De Novo Triacylglycerol Biosynthesis TG(19:0/i-24:0/14:0) (SMP0109066); De Novo Triacylglycerol Biosynthesis TG(19:0/i-24:0/15:0) (SMP0109067); De Novo Triacylglycerol Biosynthesis TG(19:0/i-24:0/16:0) (SMP0109068); De Novo Triacylglycerol Biosynthesis TG(19:0/i-24:0/17:0) (SMP0109069); De Novo Triacylglycerol Biosynthesis TG(19:0/i-24:0/18:0) (SMP0109070); De Novo Triacylglycerol Biosynthesis TG(19:0/i-24:0/8:0) (SMP0109071); De Novo Triacylglycerol Biosynthesis TG(19:0/i-24:0/a-13:0) (SMP0109072); De Novo Triacylglycerol Biosynthesis TG(19:0/i-24:0/a-15:0) (SMP0109073); De Novo Triacylglycerol Biosynthesis TG(19:0/i-24:0/a-17:0) (SMP0109074); De Novo Triacylglycerol Biosynthesis TG(19:0/i-24:0/i-12:0) (SMP0109075); De Novo Triacylglycerol Biosynthesis TG(19:0/i-24:0/i-13:0) (SMP0109076); De Novo Triacylglycerol Biosynthesis TG(19:0/i-24:0/i-14:0) (SMP0109078); De Novo Triacylglycerol Biosynthesis TG(19:0/i-24:0/i-15:0) (SMP0109079); De Novo Triacylglycerol Biosynthesis TG(19:0/i-24:0/i-16:0) (SMP0109080); De Novo Triacylglycerol Biosynthesis TG(19:0/i-24:0/i-17:0) (SMP0109081); De Novo Triacylglycerol Biosynthesis TG(19:0/i-24:0/i-18:0) (SMP0109082); De Novo Triacylglycerol Biosynthesis TG(19:0/i-24:0/i-19:0) (SMP0109083); De Novo Triacylglycerol Biosynthesis TG(19:0/i-24:0/i-24:0) (SMP0109084); De Novo Triacylglycerol Biosynthesis TG(20:0/10:0/10:0) (SMP0108330); De Novo Triacylglycerol Biosynthesis TG(20:0/10:0/14:0) (SMP0108290); De Novo Triacylglycerol Biosynthesis TG(20:0/10:0/17:0) (SMP0108312); De Novo Triacylglycerol Biosynthesis TG(20:0/10:0/19:0) (SMP0108270); De Novo Triacylglycerol Biosynthesis TG(20:0/10:0/21:0) (SMP0108300); De Novo Triacylglycerol Biosynthesis TG(20:0/10:0/22:0) (SMP0108259); De Novo Triacylglycerol Biosynthesis TG(20:0/12:0/10:0) (SMP0108320); De Novo Triacylglycerol Biosynthesis TG(20:0/12:0/12:0) (SMP0108331); De Novo Triacylglycerol Biosynthesis TG(20:0/12:0/13:0) (SMP0108318); De Novo Triacylglycerol Biosynthesis TG(20:0/12:0/16:0) (SMP0108293); De Novo Triacylglycerol Biosynthesis TG(20:0/12:0/17:0) (SMP0108304); De Novo Triacylglycerol Biosynthesis TG(20:0/12:0/18:0) (SMP0108297); De Novo Triacylglycerol Biosynthesis TG(20:0/12:0/19:0) (SMP0108288); De Novo Triacylglycerol Biosynthesis TG(20:0/12:0/21:0) (SMP0108322); De Novo Triacylglycerol Biosynthesis TG(20:0/12:0/22:0) (SMP0108314); De Novo Triacylglycerol Biosynthesis TG(20:0/12:0/8:0) (SMP0108263); De Novo Triacylglycerol Biosynthesis TG(20:0/12:0/a-13:0) (SMP0109085); De Novo Triacylglycerol Biosynthesis TG(20:0/12:0/a-15:0) (SMP0109086); De Novo Triacylglycerol Biosynthesis TG(20:0/12:0/a-17:0) (SMP0109087); De Novo Triacylglycerol Biosynthesis TG(20:0/12:0/a-25:0) (SMP0109088); De Novo Triacylglycerol Biosynthesis TG(20:0/12:0/i-12:0) (SMP0109090); De Novo Triacylglycerol Biosynthesis TG(20:0/12:0/i-13:0) (SMP0109091); De Novo Triacylglycerol Biosynthesis TG(20:0/12:0/i-14:0) (SMP0109092); De Novo Triacylglycerol Biosynthesis TG(20:0/12:0/i-15:0) (SMP0109093); De Novo Triacylglycerol Biosynthesis TG(20:0/12:0/i-16:0) (SMP0109094); De Novo Triacylglycerol Biosynthesis TG(20:0/12:0/i-17:0) (SMP0109095); De Novo Triacylglycerol Biosynthesis TG(20:0/12:0/i-18:0) (SMP0109096); De Novo Triacylglycerol Biosynthesis TG(20:0/12:0/i-19:0) (SMP0109097); De Novo Triacylglycerol Biosynthesis TG(20:0/12:0/i-20:0) (SMP0109098); De Novo Triacylglycerol Biosynthesis TG(20:0/12:0/i-21:0) (SMP0109099); De Novo Triacylglycerol Biosynthesis TG(20:0/12:0/i-22:0) (SMP0109100); De Novo Triacylglycerol Biosynthesis TG(20:0/12:0/i-24:0) (SMP0109101); De Novo Triacylglycerol Biosynthesis TG(20:0/13:0/10:0) (SMP0108256); De Novo Triacylglycerol Biosynthesis TG(20:0/13:0/13:0) (SMP0108326); De Novo Triacylglycerol Biosynthesis TG(20:0/13:0/15:0) (SMP0108250); De Novo Triacylglycerol Biosynthesis TG(20:0/13:0/16:0) (SMP0108247); De Novo Triacylglycerol Biosynthesis TG(20:0/13:0/21:0) (SMP0108313); De Novo Triacylglycerol Biosynthesis TG(20:0/13:0/22:0) (SMP0108283); De Novo Triacylglycerol Biosynthesis TG(20:0/13:0/8:0) (SMP0108276); De Novo Triacylglycerol Biosynthesis TG(20:0/13:0/a-13:0) (SMP0109102); De Novo Triacylglycerol Biosynthesis TG(20:0/13:0/a-15:0) (SMP0109103); De Novo Triacylglycerol Biosynthesis TG(20:0/13:0/a-17:0) (SMP0109104); De Novo Triacylglycerol Biosynthesis TG(20:0/13:0/a-21:0) (SMP0109105); De Novo Triacylglycerol Biosynthesis TG(20:0/13:0/a-25:0) (SMP0109106); De Novo Triacylglycerol Biosynthesis TG(20:0/13:0/i-12:0) (SMP0109107); De Novo Triacylglycerol Biosynthesis TG(20:0/13:0/i-13:0) (SMP0109108); De Novo Triacylglycerol Biosynthesis TG(20:0/13:0/i-14:0) (SMP0109109); De Novo Triacylglycerol Biosynthesis TG(20:0/13:0/i-15:0) (SMP0109110); De Novo Triacylglycerol Biosynthesis TG(20:0/13:0/i-16:0) (SMP0109111); De Novo Triacylglycerol Biosynthesis TG(20:0/13:0/i-17:0) (SMP0109112); De Novo Triacylglycerol Biosynthesis TG(20:0/13:0/i-18:0) (SMP0109113); De Novo Triacylglycerol Biosynthesis TG(20:0/13:0/i-19:0) (SMP0109114); De Novo Triacylglycerol Biosynthesis TG(20:0/13:0/i-20:0) (SMP0109115); De Novo Triacylglycerol Biosynthesis TG(20:0/13:0/i-21:0) (SMP0109116); De Novo Triacylglycerol Biosynthesis TG(20:0/13:0/i-22:0) (SMP0109117); De Novo Triacylglycerol Biosynthesis TG(20:0/13:0/i-24:0) (SMP0109118); De Novo Triacylglycerol Biosynthesis TG(20:0/14:0/12:0) (SMP0108248); De Novo Triacylglycerol Biosynthesis TG(20:0/14:0/13:0) (SMP0108295); De Novo Triacylglycerol Biosynthesis TG(20:0/14:0/19:0) (SMP0108249); De Novo Triacylglycerol Biosynthesis TG(20:0/14:0/21:0) (SMP0108271); De Novo Triacylglycerol Biosynthesis TG(20:0/14:0/a-13:0) (SMP0109119); De Novo Triacylglycerol Biosynthesis TG(20:0/14:0/a-15:0) (SMP0109120); De Novo Triacylglycerol Biosynthesis TG(20:0/14:0/a-17:0) (SMP0109121); De Novo Triacylglycerol Biosynthesis TG(20:0/14:0/a-21:0) (SMP0109122); De Novo Triacylglycerol Biosynthesis TG(20:0/14:0/a-25:0) (SMP0109123); De Novo Triacylglycerol Biosynthesis TG(20:0/14:0/i-12:0) (SMP0109124); De Novo Triacylglycerol Biosynthesis TG(20:0/14:0/i-13:0) (SMP0109125); De Novo Triacylglycerol Biosynthesis TG(20:0/14:0/i-14:0) (SMP0109126); De Novo Triacylglycerol Biosynthesis TG(20:0/14:0/i-15:0) (SMP0109127); De Novo Triacylglycerol Biosynthesis TG(20:0/14:0/i-16:0) (SMP0109128); De Novo Triacylglycerol Biosynthesis TG(20:0/14:0/i-17:0) (SMP0109129); De Novo Triacylglycerol Biosynthesis TG(20:0/14:0/i-18:0) (SMP0109130); De Novo Triacylglycerol Biosynthesis TG(20:0/14:0/i-19:0) (SMP0109131); De Novo Triacylglycerol Biosynthesis TG(20:0/14:0/i-20:0) (SMP0109132); De Novo Triacylglycerol Biosynthesis TG(20:0/14:0/i-21:0) (SMP0109133); De Novo Triacylglycerol Biosynthesis TG(20:0/14:0/i-22:0) (SMP0109134); De Novo Triacylglycerol Biosynthesis TG(20:0/14:0/i-24:0) (SMP0109135); De Novo Triacylglycerol Biosynthesis TG(20:0/15:0/10:0) (SMP0108267); De Novo Triacylglycerol Biosynthesis TG(20:0/15:0/12:0) (SMP0108324); De Novo Triacylglycerol Biosynthesis TG(20:0/15:0/17:0) (SMP0108284); De Novo Triacylglycerol Biosynthesis TG(20:0/15:0/21:0) (SMP0108306); De Novo Triacylglycerol Biosynthesis TG(20:0/15:0/a-13:0) (SMP0109136); De Novo Triacylglycerol Biosynthesis TG(20:0/15:0/a-15:0) (SMP0109137); De Novo Triacylglycerol Biosynthesis TG(20:0/15:0/a-17:0) (SMP0109138); De Novo Triacylglycerol Biosynthesis TG(20:0/15:0/a-21:0) (SMP0109139); De Novo Triacylglycerol Biosynthesis TG(20:0/15:0/a-25:0) (SMP0109140); De Novo Triacylglycerol Biosynthesis TG(20:0/15:0/i-12:0) (SMP0109141); De Novo Triacylglycerol Biosynthesis TG(20:0/15:0/i-13:0) (SMP0109142); De Novo Triacylglycerol Biosynthesis TG(20:0/15:0/i-14:0) (SMP0109143); De Novo Triacylglycerol Biosynthesis TG(20:0/15:0/i-15:0) (SMP0109144); De Novo Triacylglycerol Biosynthesis TG(20:0/15:0/i-16:0) (SMP0109145); De Novo Triacylglycerol Biosynthesis TG(20:0/15:0/i-17:0) (SMP0109146); De Novo Triacylglycerol Biosynthesis TG(20:0/15:0/i-18:0) (SMP0109147); De Novo Triacylglycerol Biosynthesis TG(20:0/15:0/i-19:0) (SMP0109148); De Novo Triacylglycerol Biosynthesis TG(20:0/15:0/i-20:0) (SMP0109149); De Novo Triacylglycerol Biosynthesis TG(20:0/15:0/i-21:0) (SMP0109150); De Novo Triacylglycerol Biosynthesis TG(20:0/15:0/i-22:0) (SMP0109151); De Novo Triacylglycerol Biosynthesis TG(20:0/15:0/i-24:0) (SMP0109152); De Novo Triacylglycerol Biosynthesis TG(20:0/16:0/10:0) (SMP0108274); De Novo Triacylglycerol Biosynthesis TG(20:0/16:0/19:0) (SMP0108269); De Novo Triacylglycerol Biosynthesis TG(20:0/16:0/21:0) (SMP0108251); De Novo Triacylglycerol Biosynthesis TG(20:0/16:0/a-13:0) (SMP0109153); De Novo Triacylglycerol Biosynthesis TG(20:0/16:0/a-15:0) (SMP0109154); De Novo Triacylglycerol Biosynthesis TG(20:0/16:0/a-17:0) (SMP0109155); De Novo Triacylglycerol Biosynthesis TG(20:0/16:0/a-21:0) (SMP0109156); De Novo Triacylglycerol Biosynthesis TG(20:0/16:0/a-25:0) (SMP0109157); De Novo Triacylglycerol Biosynthesis TG(20:0/16:0/i-12:0) (SMP0109158); De Novo Triacylglycerol Biosynthesis TG(20:0/16:0/i-13:0) (SMP0109159); De Novo Triacylglycerol Biosynthesis TG(20:0/16:0/i-14:0) (SMP0109160); De Novo Triacylglycerol Biosynthesis TG(20:0/16:0/i-15:0) (SMP0109161); De Novo Triacylglycerol Biosynthesis TG(20:0/16:0/i-16:0) (SMP0109162); De Novo Triacylglycerol Biosynthesis TG(20:0/16:0/i-17:0) (SMP0109163); De Novo Triacylglycerol Biosynthesis TG(20:0/16:0/i-18:0) (SMP0109164); De Novo Triacylglycerol Biosynthesis TG(20:0/16:0/i-19:0) (SMP0109165); De Novo Triacylglycerol Biosynthesis TG(20:0/16:0/i-20:0) (SMP0109166); De Novo Triacylglycerol Biosynthesis TG(20:0/16:0/i-21:0) (SMP0109167); De Novo Triacylglycerol Biosynthesis TG(20:0/16:0/i-22:0) (SMP0109168); De Novo Triacylglycerol Biosynthesis TG(20:0/16:0/i-24:0) (SMP0109169); De Novo Triacylglycerol Biosynthesis TG(20:0/17:0/13:0) (SMP0108289); De Novo Triacylglycerol Biosynthesis TG(20:0/17:0/14:0) (SMP0108253); De Novo Triacylglycerol Biosynthesis TG(20:0/17:0/16:0) (SMP0108302); De Novo Triacylglycerol Biosynthesis TG(20:0/17:0/17:0) (SMP0108254); De Novo Triacylglycerol Biosynthesis TG(20:0/17:0/19:0) (SMP0108264); De Novo Triacylglycerol Biosynthesis TG(20:0/17:0/21:0) (SMP0108281); De Novo Triacylglycerol Biosynthesis TG(20:0/17:0/22:0) (SMP0108294); De Novo Triacylglycerol Biosynthesis TG(20:0/17:0/8:0) (SMP0108296); De Novo Triacylglycerol Biosynthesis TG(20:0/17:0/a-13:0) (SMP0109170); De Novo Triacylglycerol Biosynthesis TG(20:0/17:0/a-15:0) (SMP0109171); De Novo Triacylglycerol Biosynthesis TG(20:0/17:0/a-17:0) (SMP0109172); De Novo Triacylglycerol Biosynthesis TG(20:0/17:0/a-21:0) (SMP0109173); De Novo Triacylglycerol Biosynthesis TG(20:0/17:0/a-25:0) (SMP0109174); De Novo Triacylglycerol Biosynthesis TG(20:0/17:0/i-12:0) (SMP0109175); De Novo Triacylglycerol Biosynthesis TG(20:0/17:0/i-13:0) (SMP0109176); De Novo Triacylglycerol Biosynthesis TG(20:0/17:0/i-14:0) (SMP0109177); De Novo Triacylglycerol Biosynthesis TG(20:0/17:0/i-15:0) (SMP0109178); De Novo Triacylglycerol Biosynthesis TG(20:0/17:0/i-16:0) (SMP0109179); De Novo Triacylglycerol Biosynthesis TG(20:0/17:0/i-17:0) (SMP0109180); De Novo Triacylglycerol Biosynthesis TG(20:0/17:0/i-18:0) (SMP0109181); De Novo Triacylglycerol Biosynthesis TG(20:0/17:0/i-19:0) (SMP0109182); De Novo Triacylglycerol Biosynthesis TG(20:0/17:0/i-20:0) (SMP0109183); De Novo Triacylglycerol Biosynthesis TG(20:0/17:0/i-21:0) (SMP0109184); De Novo Triacylglycerol Biosynthesis TG(20:0/17:0/i-22:0) (SMP0109185); De Novo Triacylglycerol Biosynthesis TG(20:0/17:0/i-24:0) (SMP0109186); De Novo Triacylglycerol Biosynthesis TG(20:0/18:0/10:0) (SMP0108315); De Novo Triacylglycerol Biosynthesis TG(20:0/18:0/13:0) (SMP0108307); De Novo Triacylglycerol Biosynthesis TG(20:0/18:0/17:0) (SMP0108273); De Novo Triacylglycerol Biosynthesis TG(20:0/18:0/21:0) (SMP0108323); De Novo Triacylglycerol Biosynthesis TG(20:0/18:0/8:0) (SMP0108287); De Novo Triacylglycerol Biosynthesis TG(20:0/18:0/a-13:0) (SMP0109187); De Novo Triacylglycerol Biosynthesis TG(20:0/18:0/a-15:0) (SMP0109188); De Novo Triacylglycerol Biosynthesis TG(20:0/18:0/a-17:0) (SMP0109189); De Novo Triacylglycerol Biosynthesis TG(20:0/18:0/a-21:0) (SMP0109190); De Novo Triacylglycerol Biosynthesis TG(20:0/18:0/a-25:0) (SMP0109191); De Novo Triacylglycerol Biosynthesis TG(20:0/18:0/i-12:0) (SMP0109192); De Novo Triacylglycerol Biosynthesis TG(20:0/18:0/i-13:0) (SMP0109193); De Novo Triacylglycerol Biosynthesis TG(20:0/18:0/i-14:0) (SMP0109194); De Novo Triacylglycerol Biosynthesis TG(20:0/18:0/i-15:0) (SMP0109195); De Novo Triacylglycerol Biosynthesis TG(20:0/18:0/i-16:0) (SMP0109196); De Novo Triacylglycerol Biosynthesis TG(20:0/18:0/i-17:0) (SMP0109197); De Novo Triacylglycerol Biosynthesis TG(20:0/18:0/i-18:0) (SMP0109198); De Novo Triacylglycerol Biosynthesis TG(20:0/18:0/i-19:0) (SMP0109199); De Novo Triacylglycerol Biosynthesis TG(20:0/18:0/i-20:0) (SMP0109200); De Novo Triacylglycerol Biosynthesis TG(20:0/18:0/i-21:0) (SMP0109201); De Novo Triacylglycerol Biosynthesis TG(20:0/18:0/i-22:0) (SMP0109202); De Novo Triacylglycerol Biosynthesis TG(20:0/18:0/i-24:0) (SMP0109203); De Novo Triacylglycerol Biosynthesis TG(20:0/19:0/13:0) (SMP0108291); De Novo Triacylglycerol Biosynthesis TG(20:0/19:0/15:0) (SMP0108272); De Novo Triacylglycerol Biosynthesis TG(20:0/19:0/18:0) (SMP0108258); De Novo Triacylglycerol Biosynthesis TG(20:0/19:0/a-13:0) (SMP0109204); De Novo Triacylglycerol Biosynthesis TG(20:0/19:0/a-15:0) (SMP0109205); De Novo Triacylglycerol Biosynthesis TG(20:0/19:0/a-17:0) (SMP0109206); De Novo Triacylglycerol Biosynthesis TG(20:0/19:0/i-12:0) (SMP0109207); De Novo Triacylglycerol Biosynthesis TG(20:0/19:0/i-13:0) (SMP0109208); De Novo Triacylglycerol Biosynthesis TG(20:0/19:0/i-14:0) (SMP0109209); De Novo Triacylglycerol Biosynthesis TG(20:0/19:0/i-15:0) (SMP0109210); De Novo Triacylglycerol Biosynthesis TG(20:0/19:0/i-16:0) (SMP0109211); De Novo Triacylglycerol Biosynthesis TG(20:0/19:0/i-17:0) (SMP0109212); De Novo Triacylglycerol Biosynthesis TG(20:0/19:0/i-18:0) (SMP0109213); De Novo Triacylglycerol Biosynthesis TG(20:0/20:0/10:0) (SMP0108309); De Novo Triacylglycerol Biosynthesis TG(20:0/20:0/12:0) (SMP0108333); De Novo Triacylglycerol Biosynthesis TG(20:0/20:0/13:0) (SMP0108329); De Novo Triacylglycerol Biosynthesis TG(20:0/20:0/17:0) (SMP0108303); De Novo Triacylglycerol Biosynthesis TG(20:0/20:0/19:0) (SMP0108321); De Novo Triacylglycerol Biosynthesis TG(20:0/20:0/20:0) (SMP0076182); De Novo Triacylglycerol Biosynthesis TG(20:0/20:0/20:1(11Z)) (SMP0076183); De Novo Triacylglycerol Biosynthesis TG(20:0/20:0/20:2(11Z,14Z)) (SMP0076184); De Novo Triacylglycerol Biosynthesis TG(20:0/20:0/20:3(5Z,8Z,11Z)) (SMP0076185); De Novo Triacylglycerol Biosynthesis TG(20:0/20:0/20:3(8Z,11Z,14Z)) (SMP0076186); De Novo Triacylglycerol Biosynthesis TG(20:0/20:0/20:4(5Z,8Z,11Z,14Z)) (SMP0076187); De Novo Triacylglycerol Biosynthesis TG(20:0/20:0/20:4(8Z,11Z,14Z,17Z)) (SMP0076188); De Novo Triacylglycerol Biosynthesis TG(20:0/20:0/20:5(5Z,8Z,11Z,14Z,17Z)) (SMP0076189); De Novo Triacylglycerol Biosynthesis TG(20:0/20:0/21:0) (SMP0108390); De Novo Triacylglycerol Biosynthesis TG(20:0/20:0/22:0) (SMP0076190); De Novo Triacylglycerol Biosynthesis TG(20:0/20:0/22:1(13Z)) (SMP0076191); De Novo Triacylglycerol Biosynthesis TG(20:0/20:0/22:2(13Z,16Z)) (SMP0076192); De Novo Triacylglycerol Biosynthesis TG(20:0/20:0/22:4(7Z,10Z,13Z,16Z)) (SMP0076193); De Novo Triacylglycerol Biosynthesis TG(20:0/20:0/22:5(4Z,7Z,10Z,13Z,16Z)) (SMP0076194); De Novo Triacylglycerol Biosynthesis TG(20:0/20:0/22:5(7Z,10Z,13Z,16Z,19Z)) (SMP0076195); De Novo Triacylglycerol Biosynthesis TG(20:0/20:0/22:6(4Z,7Z,10Z,13Z,16Z,19Z)) (SMP0076196); De Novo Triacylglycerol Biosynthesis TG(20:0/20:0/24:0) (SMP0076197); De Novo Triacylglycerol Biosynthesis TG(20:0/20:0/24:1(15Z)) (SMP0076198); De Novo Triacylglycerol Biosynthesis TG(20:0/20:0/8:0) (SMP0108268); De Novo Triacylglycerol Biosynthesis TG(20:0/20:0/a-13:0) (SMP0109214); De Novo Triacylglycerol Biosynthesis TG(20:0/20:0/a-15:0) (SMP0109215); De Novo Triacylglycerol Biosynthesis TG(20:0/20:0/a-17:0) (SMP0109216); De Novo Triacylglycerol Biosynthesis TG(20:0/20:0/a-21:0) (SMP0109217); De Novo Triacylglycerol Biosynthesis TG(20:0/20:0/a-25:0) (SMP0109218); De Novo Triacylglycerol Biosynthesis TG(20:0/20:0/i-12:0) (SMP0109219); De Novo Triacylglycerol Biosynthesis TG(20:0/20:0/i-13:0) (SMP0109220); De Novo Triacylglycerol Biosynthesis TG(20:0/20:0/i-14:0) (SMP0109221); De Novo Triacylglycerol Biosynthesis TG(20:0/20:0/i-15:0) (SMP0109222); De Novo Triacylglycerol Biosynthesis TG(20:0/20:0/i-16:0) (SMP0109223); De Novo Triacylglycerol Biosynthesis TG(20:0/20:0/i-17:0) (SMP0109224); De Novo Triacylglycerol Biosynthesis TG(20:0/20:0/i-18:0) (SMP0109225); De Novo Triacylglycerol Biosynthesis TG(20:0/20:0/i-19:0) (SMP0109226); De Novo Triacylglycerol Biosynthesis TG(20:0/20:0/i-20:0) (SMP0109227); De Novo Triacylglycerol Biosynthesis TG(20:0/20:0/i-21:0) (SMP0109228); De Novo Triacylglycerol Biosynthesis TG(20:0/20:0/i-22:0) (SMP0109229); De Novo Triacylglycerol Biosynthesis TG(20:0/20:0/i-24:0) (SMP0109230); De Novo Triacylglycerol Biosynthesis TG(20:0/20:1(11Z)/20:1(11Z)) (SMP0076199); De Novo Triacylglycerol Biosynthesis TG(20:0/20:1(11Z)/20:2(11Z,14Z)) (SMP0076200); De Novo Triacylglycerol Biosynthesis TG(20:0/20:1(11Z)/20:3(5Z,8Z,11Z)) (SMP0076201); De Novo Triacylglycerol Biosynthesis TG(20:0/20:1(11Z)/20:3(8Z,11Z,14Z)) (SMP0076202); De Novo Triacylglycerol Biosynthesis TG(20:0/20:1(11Z)/20:4(5Z,8Z,11Z,14Z)) (SMP0076203); De Novo Triacylglycerol Biosynthesis TG(20:0/20:1(11Z)/20:4(8Z,11Z,14Z,17Z)) (SMP0076204); De Novo Triacylglycerol Biosynthesis TG(20:0/20:1(11Z)/20:5(5Z,8Z,11Z,14Z,17Z)) (SMP0076205); De Novo Triacylglycerol Biosynthesis TG(20:0/20:1(11Z)/22:0) (SMP0076206); De Novo Triacylglycerol Biosynthesis TG(20:0/20:1(11Z)/22:1(13Z)) (SMP0076207); De Novo Triacylglycerol Biosynthesis TG(20:0/20:1(11Z)/22:2(13Z,16Z)) (SMP0076208); De Novo Triacylglycerol Biosynthesis TG(20:0/20:1(11Z)/22:4(7Z,10Z,13Z,16Z)) (SMP0076209); De Novo Triacylglycerol Biosynthesis TG(20:0/20:1(11Z)/22:5(4Z,7Z,10Z,13Z,16Z)) (SMP0076210); De Novo Triacylglycerol Biosynthesis TG(20:0/20:1(11Z)/22:5(7Z,10Z,13Z,16Z,19Z)) (SMP0076211); De Novo Triacylglycerol Biosynthesis TG(20:0/20:1(11Z)/22:6(4Z,7Z,10Z,13Z,16Z,19Z)) (SMP0076212); De Novo Triacylglycerol Biosynthesis TG(20:0/20:1(11Z)/24:0) (SMP0076213); De Novo Triacylglycerol Biosynthesis TG(20:0/20:1(11Z)/24:1(15Z)) (SMP0076214); De Novo Triacylglycerol Biosynthesis TG(20:0/20:2(11Z,14Z)/20:2(11Z,14Z)) (SMP0076215); De Novo Triacylglycerol Biosynthesis TG(20:0/20:2(11Z,14Z)/20:3(5Z,8Z,11Z)) (SMP0076216); De Novo Triacylglycerol Biosynthesis TG(20:0/20:2(11Z,14Z)/20:3(8Z,11Z,14Z)) (SMP0076217); De Novo Triacylglycerol Biosynthesis TG(20:0/20:2(11Z,14Z)/20:4(5Z,8Z,11Z,14Z)) (SMP0076218); De Novo Triacylglycerol Biosynthesis TG(20:0/20:2(11Z,14Z)/20:4(8Z,11Z,14Z,17Z)) (SMP0076219); De Novo Triacylglycerol Biosynthesis TG(20:0/20:2(11Z,14Z)/20:5(5Z,8Z,11Z,14Z,17Z)) (SMP0076220); De Novo Triacylglycerol Biosynthesis TG(20:0/20:2(11Z,14Z)/22:0) (SMP0076221); De Novo Triacylglycerol Biosynthesis TG(20:0/20:2(11Z,14Z)/22:1(13Z)) (SMP0076222); De Novo Triacylglycerol Biosynthesis TG(20:0/20:2(11Z,14Z)/22:2(13Z,16Z)) (SMP0076223); De Novo Triacylglycerol Biosynthesis TG(20:0/20:2(11Z,14Z)/22:4(7Z,10Z,13Z,16Z)) (SMP0076224); De Novo Triacylglycerol Biosynthesis TG(20:0/20:2(11Z,14Z)/22:5(4Z,7Z,10Z,13Z,16Z)) (SMP0076225); De Novo Triacylglycerol Biosynthesis TG(20:0/20:2(11Z,14Z)/22:5(7Z,10Z,13Z,16Z,19Z)) (SMP0076226); De Novo Triacylglycerol Biosynthesis TG(20:0/20:2(11Z,14Z)/22:6(4Z,7Z,10Z,13Z,16Z,19Z)) (SMP0076227); De Novo Triacylglycerol Biosynthesis TG(20:0/20:2(11Z,14Z)/24:0) (SMP0076228); De Novo Triacylglycerol Biosynthesis TG(20:0/20:2(11Z,14Z)/24:1(15Z)) (SMP0076229); De Novo Triacylglycerol Biosynthesis TG(20:0/20:3(5Z,8Z,11Z)/20:3(5Z,8Z,11Z)) (SMP0076230); De Novo Triacylglycerol Biosynthesis TG(20:0/20:3(5Z,8Z,11Z)/20:3(8Z,11Z,14Z)) (SMP0076231); De Novo Triacylglycerol Biosynthesis TG(20:0/20:3(5Z,8Z,11Z)/20:4(5Z,8Z,11Z,14Z)) (SMP0076232); De Novo Triacylglycerol Biosynthesis TG(20:0/20:3(5Z,8Z,11Z)/20:4(8Z,11Z,14Z,17Z)) (SMP0076233); De Novo Triacylglycerol Biosynthesis TG(20:0/20:3(5Z,8Z,11Z)/20:5(5Z,8Z,11Z,14Z,17Z)) (SMP0076234); De Novo Triacylglycerol Biosynthesis TG(20:0/20:3(5Z,8Z,11Z)/22:0) (SMP0076235); De Novo Triacylglycerol Biosynthesis TG(20:0/20:3(5Z,8Z,11Z)/22:1(13Z)) (SMP0076236); De Novo Triacylglycerol Biosynthesis TG(20:0/20:3(5Z,8Z,11Z)/22:2(13Z,16Z)) (SMP0076237); De Novo Triacylglycerol Biosynthesis TG(20:0/20:3(5Z,8Z,11Z)/22:4(7Z,10Z,13Z,16Z)) (SMP0076238); De Novo Triacylglycerol Biosynthesis TG(20:0/20:3(5Z,8Z,11Z)/22:5(4Z,7Z,10Z,13Z,16Z)) (SMP0076239); De Novo Triacylglycerol Biosynthesis TG(20:0/20:3(5Z,8Z,11Z)/22:5(7Z,10Z,13Z,16Z,19Z)) (SMP0076240)